Reaction class: C1b-C1c:*-C6a:C1z+O1a-C5a+O1a; C1z-C5a:O2x-*:C1b+C1y+O1a-C1c+C1c+O5a; O2x-O1a:C1z-*:C1x-C1b
KEGG reaction class RC00619 (atom-type changes at the reaction centre, the different atoms and the matched atoms)

Substrate-product pairs
L-Xylulose / 3-Dehydro-L-gulonate

Reactions
3-Dehydro-L-gulonate <=> L-Xylulose + CO2 (R01905)

Pathways
Pentose and glucuronate interconversions (rn00040)
Metabolic pathways (rn01100)

Orthologs
dehydro-L-gulonate decarboxylase [EC:4.1.1.34] (K28954)
